Mechanism by which miR-552-3p alleviates liver fibrosis and inflammation
MiR-552-3p Regulates Multiple Fibrotic and Inflammatory genes Concurrently in Hepatic Stellate Cells Improving NASH-associated Phenotypes. Ningning Ma, et al. Int J Biol Sci. 2023;19(11). PMC10367551, F8

Schematic representation of the mechanism by which miR-552-3p alleviates liver fibrosis and inflammation. MiR-552-3p alleviates liver fibrosis and inflammation via inactivating hepatic stellate cells. miR-552-3p targets the 3'-UTRs of TGFBR2 and SMAD3 to inhibit TGF-β1/Smad3 pathway and decrease the expression of fibrotic genes indirectly, and targets to the 3'-UTRs of multiple fibrotic and inflammatory genes to decrease their expression directly, thus suppressing HSC activation and proliferation

Automatic matches of the figure's words to Homo sapiens gene names (unchecked): TGFBR1, SMAD2, SMAD3, TGFBR2, SMAD4, CCL2, ACAT2, COL1A1, COL3A1, TIMP2
